Curated chemical-gene interactions, Comparative Toxicogenomics Database
Organism: Homo sapiens

The compound results in increased secretion of protein:
- CCL5, CXCL8 (PMID 16099135)

The compound results in increased expression of protein:
- CD86 (PMID 16099135)
- PGR (PMID 12746304)

The compound affects the expression of mRNA:
- APOA1 (PMID 12679171)

The compound results in decreased activity of protein:
- CAT (PMID 30389395)

The compound results in decreased expression of mRNA:
- ESR1 (PMID 12746304)

The compound results in decreased expression of protein:
- ESR1 (PMID 12746304)

The compound results in increased activity of protein:
- ESR1 (PMID 12746304)

The compound results in increased expression of mRNA:
- PGR (PMID 12746304)

Interactions in context:
- [sodium arsenite co-treated with Cadmium Chloride co-treated with chromic oxide co-treated with the compound co-treated with lead acetate] results in decreased expression of APBA1 mRNA (PMID 12634122)
- [sodium arsenite co-treated with Cadmium Chloride co-treated with chromic oxide co-treated with the compound co-treated with lead acetate] results in decreased expression of BAG1 mRNA (PMID 12634122)
- [sodium arsenite co-treated with Cadmium Chloride co-treated with chromic oxide co-treated with the compound co-treated with lead acetate] results in decreased expression of BMP2 mRNA (PMID 12634122)
- [sodium arsenite co-treated with Cadmium Chloride co-treated with chromic oxide co-treated with the compound co-treated with lead acetate] results in increased expression of BMP4 mRNA (PMID 12634122)
- [sodium arsenite co-treated with Cadmium Chloride co-treated with chromic oxide co-treated with the compound co-treated with lead acetate] results in increased expression of CASP10 mRNA (PMID 12634122)
- the compound affects the reaction [molybdenum trioxide results in decreased activity of CAT protein] (PMID 30389395)
- the compound affects the reaction [nickel chloride results in decreased activity of CAT protein] (PMID 30389395)
- the compound inhibits the reaction [ferric chloride results in decreased activity of CAT protein] (PMID 30389395)
- ferric chloride inhibits the reaction [the compound results in decreased activity of CAT protein] (PMID 30389395)
- molybdenum trioxide affects the reaction [the compound results in decreased activity of CAT protein] (PMID 30389395)
- nickel chloride affects the reaction [the compound results in decreased activity of CAT protein] (PMID 30389395)
- [sodium arsenite co-treated with Cadmium Chloride co-treated with chromic oxide co-treated with the compound co-treated with lead acetate] results in decreased expression of CAT mRNA (PMID 12634122)
- [sodium arsenite co-treated with Cadmium Chloride co-treated with chromic oxide co-treated with the compound co-treated with lead acetate] results in decreased expression of CDKN1A mRNA (PMID 12634122)
- [sodium arsenite co-treated with Cadmium Chloride co-treated with chromic oxide co-treated with the compound co-treated with lead acetate] results in increased expression of CDKN2A mRNA (PMID 12634122)
- [sodium arsenite co-treated with Cadmium Chloride co-treated with chromic oxide co-treated with the compound co-treated with lead acetate] results in decreased expression of CKB mRNA (PMID 12634122)
- [sodium arsenite co-treated with Cadmium Chloride co-treated with chromic oxide co-treated with the compound co-treated with lead acetate] results in decreased expression of CKM mRNA (PMID 12634122)
- [sodium arsenite co-treated with Cadmium Chloride co-treated with chromic oxide co-treated with the compound co-treated with lead acetate] results in increased expression of COL6A2 mRNA (PMID 12634122)
- [sodium arsenite co-treated with Cadmium Chloride co-treated with chromic oxide co-treated with the compound co-treated with lead acetate] results in decreased expression of CXCR4 mRNA (PMID 12634122)
- [sodium arsenite co-treated with Cadmium Chloride co-treated with chromic oxide co-treated with the compound co-treated with lead acetate] results in decreased expression of DAB2 mRNA (PMID 12634122)
- [sodium arsenite co-treated with Cadmium Chloride co-treated with chromic oxide co-treated with the compound co-treated with lead acetate] results in decreased expression of EPB41L3 mRNA (PMID 12634122)
- [sodium arsenite co-treated with Cadmium Chloride co-treated with chromic oxide co-treated with the compound co-treated with lead acetate] results in decreased expression of EPHA5 mRNA (PMID 12634122)
- [sodium arsenite co-treated with Cadmium Chloride co-treated with chromic oxide co-treated with the compound co-treated with lead acetate] results in decreased expression of ERBB3 mRNA (PMID 12634122)
- [sodium arsenite co-treated with Cadmium Chloride co-treated with chromic oxide co-treated with the compound co-treated with lead acetate] results in decreased expression of ERCC2 mRNA (PMID 12634122)
- [sodium arsenite co-treated with Cadmium Chloride co-treated with chromic oxide co-treated with the compound co-treated with lead acetate] results in decreased expression of ERCC5 mRNA (PMID 12634122)
- the compound inhibits the reaction [Estradiol binds to ESR1 protein] (PMID 12746304)
- ESR1 protein affects the susceptibility to the compound (PMID 12746304)
- [sodium arsenite co-treated with Cadmium Chloride co-treated with chromic oxide co-treated with the compound co-treated with lead acetate] results in decreased expression of FAT1 mRNA (PMID 12634122)
- [sodium arsenite co-treated with Cadmium Chloride co-treated with chromic oxide co-treated with the compound co-treated with lead acetate] results in increased expression of FOSL1 mRNA (PMID 12634122)
- [sodium arsenite co-treated with Cadmium Chloride co-treated with chromic oxide co-treated with the compound co-treated with lead acetate] results in decreased expression of GATA6 mRNA (PMID 12634122)
- [the compound results in increased abundance of Chromium] which results in decreased expression of GCLC protein (PMID 30359721)
- [sodium arsenite co-treated with Cadmium Chloride co-treated with chromic oxide co-treated with the compound co-treated with lead acetate] results in decreased expression of GDF15 mRNA (PMID 12634122)
- [sodium arsenite co-treated with Cadmium Chloride co-treated with chromic oxide co-treated with the compound co-treated with lead acetate] results in decreased expression of GLI1 mRNA (PMID 12634122)
- [the compound results in increased abundance of Chromium] which results in decreased expression of GSTM1 protein (PMID 30359721)
- [sodium arsenite co-treated with Cadmium Chloride co-treated with chromic oxide co-treated with the compound co-treated with lead acetate] results in increased expression of H2AC6 mRNA (PMID 12634122)
- [sodium arsenite co-treated with Cadmium Chloride co-treated with chromic oxide co-treated with the compound co-treated with lead acetate] results in decreased expression of HCK mRNA (PMID 12634122)
- [sodium arsenite co-treated with Cadmium Chloride co-treated with chromic oxide co-treated with the compound co-treated with lead acetate] results in decreased expression of ID1 mRNA (PMID 12634122)
- [sodium arsenite co-treated with Cadmium Chloride co-treated with chromic oxide co-treated with the compound co-treated with lead acetate] results in decreased expression of ID2 mRNA (PMID 12634122)
- [sodium arsenite co-treated with Cadmium Chloride co-treated with chromic oxide co-treated with the compound co-treated with lead acetate] results in decreased expression of IGFBP7 mRNA (PMID 12634122)
- [sodium arsenite co-treated with Cadmium Chloride co-treated with chromic oxide co-treated with the compound co-treated with lead acetate] results in increased expression of ITGB4 mRNA (PMID 12634122)
- [sodium arsenite co-treated with Cadmium Chloride co-treated with chromic oxide co-treated with the compound co-treated with lead acetate] results in increased expression of JUNB mRNA (PMID 12634122)
- [sodium arsenite co-treated with Cadmium Chloride co-treated with chromic oxide co-treated with the compound co-treated with lead acetate] results in increased expression of LRPAP1 mRNA (PMID 12634122)
- [sodium arsenite co-treated with Cadmium Chloride co-treated with chromic oxide co-treated with the compound co-treated with lead acetate] results in decreased expression of MAP2K6 mRNA (PMID 12634122)
- [sodium arsenite co-treated with Cadmium Chloride co-treated with chromic oxide co-treated with the compound co-treated with lead acetate] results in decreased expression of MAPK4 mRNA (PMID 12634122)
- [sodium arsenite co-treated with Cadmium Chloride co-treated with chromic oxide co-treated with the compound co-treated with lead acetate] results in decreased expression of MAPK9 mRNA (PMID 12634122)
- [sodium arsenite co-treated with Cadmium Chloride co-treated with chromic oxide co-treated with the compound co-treated with lead acetate] results in decreased expression of MATK mRNA (PMID 12634122)
- [sodium arsenite co-treated with Cadmium Chloride co-treated with chromic oxide co-treated with the compound co-treated with lead acetate] results in decreased expression of MCC mRNA (PMID 12634122)
- [sodium arsenite co-treated with Cadmium Chloride co-treated with chromic oxide co-treated with the compound co-treated with lead acetate] results in decreased expression of MCF2 mRNA (PMID 12634122)
- [sodium arsenite co-treated with Cadmium Chloride co-treated with chromic oxide co-treated with the compound co-treated with lead acetate] results in decreased expression of MIR9-1HG mRNA (PMID 12634122)
- [sodium arsenite co-treated with Cadmium Chloride co-treated with chromic oxide co-treated with the compound co-treated with lead acetate] results in decreased expression of MSH2 mRNA (PMID 12634122)
- [sodium arsenite co-treated with Cadmium Chloride co-treated with chromic oxide co-treated with the compound co-treated with lead acetate] results in increased expression of MT1X mRNA (PMID 12634122)
- [sodium arsenite co-treated with Cadmium Chloride co-treated with chromic oxide co-treated with the compound co-treated with lead acetate] results in increased expression of MT3 mRNA (PMID 12634122)
- [sodium arsenite co-treated with Cadmium Chloride co-treated with chromic oxide co-treated with the compound co-treated with lead acetate] results in decreased expression of MYCN mRNA (PMID 12634122)
- [the compound results in increased abundance of Chromium] which results in decreased expression of NFE2L2 protein (PMID 30359721)
- [sodium arsenite co-treated with Cadmium Chloride co-treated with chromic oxide co-treated with the compound co-treated with lead acetate] results in increased expression of NFIX mRNA (PMID 12634122)
- [the compound results in increased abundance of Chromium] which results in increased expression of NOX4 protein (PMID 30359721)
- [sodium arsenite co-treated with Cadmium Chloride co-treated with chromic oxide co-treated with the compound co-treated with lead acetate] results in increased expression of NTHL1 mRNA (PMID 12634122)
- the compound promotes the reaction [Estradiol results in increased expression of PGR mRNA] (PMID 12746304)
- the compound promotes the reaction [Estradiol results in increased expression of PGR protein] (PMID 12746304)
- Estradiol promotes the reaction [the compound results in increased expression of PGR mRNA] (PMID 12746304)
- Estradiol promotes the reaction [the compound results in increased expression of PGR protein] (PMID 12746304)
- Fulvestrant inhibits the reaction [the compound results in increased expression of PGR mRNA] (PMID 12746304)
- Fulvestrant inhibits the reaction [the compound results in increased expression of PGR protein] (PMID 12746304)
- [sodium arsenite co-treated with Cadmium Chloride co-treated with chromic oxide co-treated with the compound co-treated with lead acetate] results in decreased expression of PIP5K1B mRNA (PMID 12634122)
- [sodium arsenite co-treated with Cadmium Chloride co-treated with chromic oxide co-treated with the compound co-treated with lead acetate] results in decreased expression of PLAAT4 mRNA (PMID 12634122)
- [sodium arsenite co-treated with Cadmium Chloride co-treated with chromic oxide co-treated with the compound co-treated with lead acetate] results in decreased expression of PTP4A1 mRNA (PMID 12634122)
- [sodium arsenite co-treated with Cadmium Chloride co-treated with chromic oxide co-treated with the compound co-treated with lead acetate] results in decreased expression of RET mRNA (PMID 12634122)
- [sodium arsenite co-treated with Cadmium Chloride co-treated with chromic oxide co-treated with the compound co-treated with lead acetate] results in decreased expression of SGK1 mRNA (PMID 12634122)
- [sodium arsenite co-treated with Cadmium Chloride co-treated with chromic oxide co-treated with the compound co-treated with lead acetate] results in decreased expression of SLC2A3 mRNA (PMID 12634122)
- [sodium arsenite co-treated with Cadmium Chloride co-treated with chromic oxide co-treated with the compound co-treated with lead acetate] results in decreased expression of SOD1 mRNA (PMID 12634122)
- [sodium arsenite co-treated with Cadmium Chloride co-treated with chromic oxide co-treated with the compound co-treated with lead acetate] results in decreased expression of SPINK1 mRNA (PMID 12634122)
- [sodium arsenite co-treated with Cadmium Chloride co-treated with chromic oxide co-treated with the compound co-treated with lead acetate] results in decreased expression of SSPN mRNA (PMID 12634122)
- [sodium arsenite co-treated with Cadmium Chloride co-treated with chromic oxide co-treated with the compound co-treated with lead acetate] results in decreased expression of STOM mRNA (PMID 12634122)
- [sodium arsenite co-treated with Cadmium Chloride co-treated with chromic oxide co-treated with the compound co-treated with lead acetate] results in decreased expression of TGFB2 mRNA (PMID 12634122)
- [sodium arsenite co-treated with Cadmium Chloride co-treated with chromic oxide co-treated with the compound co-treated with lead acetate] results in decreased expression of TM4SF1 mRNA (PMID 12634122)
- [sodium arsenite co-treated with Cadmium Chloride co-treated with chromic oxide co-treated with the compound co-treated with lead acetate] results in decreased expression of TNFRSF1B mRNA (PMID 12634122)
- [sodium arsenite co-treated with Cadmium Chloride co-treated with chromic oxide co-treated with the compound co-treated with lead acetate] results in decreased expression of TNFSF10 mRNA (PMID 12634122)
- [sodium arsenite co-treated with Cadmium Chloride co-treated with chromic oxide co-treated with the compound co-treated with lead acetate] results in decreased expression of VIM mRNA (PMID 12634122)
- [sodium arsenite co-treated with Cadmium Chloride co-treated with chromic oxide co-treated with the compound co-treated with lead acetate] results in decreased expression of WNT1 mRNA (PMID 12634122)
- [sodium arsenite co-treated with Cadmium Chloride co-treated with chromic oxide co-treated with the compound co-treated with lead acetate] results in decreased expression of WNT2 mRNA (PMID 12634122)

Effects on cell and tissue processes:
- [[the compound results in increased abundance of Chromium] which results in decreased glutathione biosynthetic process] which results in decreased abundance of Glutathione, in Monocytes, Cell Line (PMID 30359721)
- the compound affects the reaction [molybdenum trioxide results in decreased glutathione peroxidase activity], in Hep G2 Cells (PMID 30389395)
- the compound affects the reaction [nickel chloride results in decreased glutathione peroxidase activity], in Hep G2 Cells (PMID 30389395)
- the compound inhibits the reaction [ferric chloride results in decreased glutathione peroxidase activity], in Hep G2 Cells (PMID 30389395)
- the compound results in decreased glutathione peroxidase activity, in Hep G2 Cells (PMID 30389395)
- ferric chloride inhibits the reaction [the compound results in decreased glutathione peroxidase activity], in Hep G2 Cells (PMID 30389395)
- molybdenum trioxide affects the reaction [the compound results in decreased glutathione peroxidase activity], in Hep G2 Cells (PMID 30389395)
- nickel chloride affects the reaction [the compound results in decreased glutathione peroxidase activity], in Hep G2 Cells (PMID 30389395)
- [the compound results in increased abundance of Chromium] which results in decreased glutathione transferase activity, in Monocytes, Cell Line (PMID 30359721)
- the compound affects the reaction [molybdenum trioxide results in increased lipid catabolic process], in Hep G2 Cells (PMID 30389395)
- the compound affects the reaction [nickel chloride results in increased lipid catabolic process], in Hep G2 Cells (PMID 30389395)
- the compound promotes the reaction [ferric chloride results in increased lipid catabolic process], in Hep G2 Cells (PMID 30389395)
- the compound results in increased lipid catabolic process, in Hep G2 Cells (PMID 30389395)
- ferric chloride promotes the reaction [the compound results in increased lipid catabolic process], in Hep G2 Cells (PMID 30389395)
- molybdenum trioxide affects the reaction [the compound results in increased lipid catabolic process], in Hep G2 Cells (PMID 30389395)
- nickel chloride affects the reaction [the compound results in increased lipid catabolic process], in Hep G2 Cells (PMID 30389395)
- the compound affects the reaction [molybdenum trioxide results in increased reactive oxygen species biosynthetic process], in Hep G2 Cells (PMID 30389395)
- the compound affects the reaction [nickel chloride results in increased reactive oxygen species biosynthetic process], in Hep G2 Cells (PMID 30389395)
- the compound promotes the reaction [ferric chloride results in increased reactive oxygen species biosynthetic process], in Hep G2 Cells (PMID 30389395)
- [[the compound results in increased abundance of Chromium] which results in increased reactive oxygen species biosynthetic process] which results in increased abundance of Reactive Oxygen Species, in Monocytes, Cell Line (PMID 30359721)
- the compound results in increased reactive oxygen species biosynthetic process, in Hep G2 Cells (PMID 30389395)
- ferric chloride promotes the reaction [the compound results in increased reactive oxygen species biosynthetic process], in Hep G2 Cells (PMID 30389395)
- molybdenum trioxide affects the reaction [the compound results in increased reactive oxygen species biosynthetic process], in Hep G2 Cells (PMID 30389395)
- nickel chloride affects the reaction [the compound results in increased reactive oxygen species biosynthetic process], in Hep G2 Cells (PMID 30389395)
- the compound affects the reaction [molybdenum trioxide results in decreased superoxide dismutase activity], in Hep G2 Cells (PMID 30389395)
- the compound affects the reaction [nickel chloride results in decreased superoxide dismutase activity], in Hep G2 Cells (PMID 30389395)
- the compound inhibits the reaction [ferric chloride results in decreased superoxide dismutase activity], in Hep G2 Cells (PMID 30389395)
- the compound results in decreased superoxide dismutase activity, in Hep G2 Cells (PMID 30389395)
- ferric chloride inhibits the reaction [the compound results in decreased superoxide dismutase activity], in Hep G2 Cells (PMID 30389395)
- molybdenum trioxide affects the reaction [the compound results in decreased superoxide dismutase activity], in Hep G2 Cells (PMID 30389395)
- nickel chloride affects the reaction [the compound results in decreased superoxide dismutase activity], in Hep G2 Cells (PMID 30389395)

Compound: chromous chloride (MeSH C017133)
